Candidate Homo sapiens genes, from OCR of the figure and alias matching: SEMA3F, SEMA3B, KIT

Caption: Molecular cues controlling the pathway choices at the Drosophila and vertebrate midline. (A) Comm regulates Robo1 trafficking and midline crossing. Model for the sorting action of Comm on Robo1; inset to the left shows enlarged view of the boxed region. In an ipsilateral neuron (top), Comm is absent and Robo1 is inserted into the growth cone, ensuring midline repulsion by Slit. In a commissural neuron (middle), Comm is present and diverts Robo1 to the endosomes, making the growth cone insensitive to Slit. After crossing (bottom), Comm is reduced and Robo1 begins to accumulate in the contralateral axon segment, potentially preventing the growth cone from crossing again. (Adapted from .) (B) The Slit/Robo and Sema3B, 3F/Neuropilin2 systems control midline guidance. Robo3.1 (Rig-1), an inhibitor of Robo1 and 2, is required for commissural axons to cross the midline. In the absence of Robo3.1, no commissural axons are able to cross the floor plate, because Slits in the midline repel commissural axons. After entering the floor plate, commissural axons acquire a repulsive response to Sema3B (in the floor plate), Sema3F (in the ventral spinal cord gray matter) and Slits (in the floor plate and ventral spinal cord gray matter), which turn their trajectory into a longitudinal one. The stem cell factor in the floor plate promotes the growth of commissural axons via the Kit receptor to allow axons to cross the midline in this highly repulsive environment.
Paper: Navigating Intermediate Targets: The Nervous System Midline. Barry J. Dickson, et al. Cold Spring Harb Perspect Biol. 2010 Aug;2(8):a002055. PMC2908764, Figure 3
Pathway figure: Molecular cues controlling the pathway choices at the Drosophila and vertebrate midline
